isoflavanone
organism not stated, Comparative Toxicogenomics Database, MeSH C065753

Isoflavanone analog results in decreased activity of protein:
- IL5 (PMID 12767605)
